Receptor: Itga5+Itgb1
Organism: Mus musculus

Ligands in cell-cell communication lists:
- Cd40lg (CD40 ligand): listed by Baccin 2020, CellChatDB v2, LIANA mouse consensus; CD40 signalling; secreted signaling; Cytokine; secreted ligand; curators' verdict: correct; PMID 28676852
- Fn1 (Fibronectin): listed by Baccin 2020, CellChatDB v2, LIANA mouse consensus; FN1 signalling; ecm-receptor; KEGG: mmu04512; ecm ligand; curators' verdict: correct; PMID 16988024
- Spp1 (Osteopontin): listed by Baccin 2020, CellChatDB v2, LIANA mouse consensus; SPP1 signalling; secreted signaling; ecm ligand; curators' verdict: correct; PMID 21907263, 16988024
- Angpt2 (Angiopoietin-2): listed by CellChatDB v2, LIANA mouse consensus; ANGPT signalling; secreted signaling; PMID 20651738, 25635707
- Angptl2 (Angiopoietin-related protein 2): listed by CellChatDB v2, LIANA mouse consensus; ANGPTL signalling; secreted signaling; PMID 24478758
- Angptl4 (Angiopoietin-related protein 4): listed by CellChatDB v2, LIANA mouse consensus; ANGPTL signalling; secreted signaling; PMID 30049845
- L1cam (Neural cell adhesion molecule L1): listed by Baccin 2020, LIANA mouse consensus; membrane ligand; curators' verdict: correct; PMID 16988024
- Nampt (Nicotinamide phosphoribosyltransferase): listed by CellChatDB v2, LIANA mouse consensus; VISFATIN signalling; secreted signaling; PMID 28490838
- Ctgf: listed by Baccin 2020; GrowthFactor; ecm ligand; curators' verdict: correct; PMID 20406330
- Edil3 (EGF-like repeat and discoidin I-like domain-containing protein 3): listed by Baccin 2020; secreted ligand; curators' verdict: correct; PMID 29182679
- Fbn: listed by Baccin 2020; ecm ligand; curators' verdict: correct; PMID 16988024
- Thbs|Thbs5: listed by Baccin 2020; ecm ligand; curators' verdict: correct; PMID 16988024